Organism: Acinetobacter baylyi (strain ATCC 33305 / BD413 / ADP1)

Sub-pathway: nicotinate from nicotinamide
Step 1 of 1: Nicotinamidase, gene pncA (ACIAD3584), UniProt Q6F6U3, EC 3.5.1.19
  nicotinamide + H2O => nicotinate + NH4(+) [RHEA:14545] PMID:20926389
  Cofactors: a divalent metal cation
  Evidence for the pathway: experimental (PMID:20926389)

Pathway: nicotinate biosynthesis (cofactor biosynthesis) in Acinetobacter baylyi (strain ATCC 33305 / BD413 / ADP1).
